hprt1, hypoxanthine phosphoribosyltransferase 1 (Danio rerio)
============================================================

Lipid-related gene in the LIPID MAPS Proteome Database (LMP011743). Gene ID 406259. UniProt Q7ZV49.

Synonyms: zgc:56221; zgc:86608; id:ibd1344; id:ibd5108; wu:fc10g09
GO function: hypoxanthine phosphoribosyltransferase activity (IBA); magnesium ion binding (IBA)
GO process: adenine salvage (IBA); GMP salvage (IBA); guanine salvage (IBA); hypoxanthine metabolic process (IBA); IMP salvage (IBA); purine ribonucleoside salvage (IBA)
GO component: cytosol (IBA)
Domains: Hxn_phspho_trans; Phosphoribosyltransferase domain; Phosphoribosyltransferase-like